Text mining of the figure suggests these Homo sapiens genes: CSF1, CSF3, TRADD, RELB, RELA, REL, ELK1, CXCL2, ICAM1, MITF, BCL2A1

Caption: Schematic of genes downregulated (green) or upregulated (red) by miR-7-5p in melanoma, as a summary of data from the NF-κB PCR array and further validation by RT-qPCR and ELISA. IPA software was used to map common miR-7-5p-downregulated genes (shown in green) in WM266-4 and 1205Lu melanoma cells onto the canonical NF-κB pathway. The density of shading represents the degree of gene regulation by miR-7-5p.
Paper: microRNA-7-5p inhibits melanoma cell proliferation and metastasis by suppressing RelA/NF-κB. Keith M. Giles, et al. Oncotarget. 2016 May 31;7(22):31663-31680. PMC5077967, F8
Pathway figure: microRNA-7-5p inhibits melanoma cell proliferation and metastasis by suppressing RelA/NFKB
